Organism: Mus musculus

Receptors in cell-cell communication lists:
Itga9 (Integrin alpha-9): listed by Cain 2020, ConnectomeDB2025, LIANA mouse consensus, OmniPath ligrecextra, Skelly 2018; inferred from the human pair; PMID 10816592
Itgb1 (Integrin beta-1): listed by Cain 2020, ConnectomeDB2025, LIANA mouse consensus, OmniPath ligrecextra, Skelly 2018; inferred from the human pair; PMID 10816592
Itga4 (Integrin alpha-4): listed by Cain 2020, ConnectomeDB2025, LIANA mouse consensus, Skelly 2018; inferred from the human pair; PMID 10816592
Q792F9: listed by OmniPath ligrecextra; PMID 10816592

Ligand: F13a1
Protein name: Coagulation factor XIII A chain